perfluorooctane sulfonic acid (part 16 of 39)
Mus musculus, Comparative Toxicogenomics Database, MeSH C076994

- [perfluorooctane sulfonic acid co-treated with Cellulose] results in decreased expression of HES1 mRNA (PMID 36331819)
- [perfluorooctane sulfonic acid co-treated with Inulin] results in decreased expression of HES1 mRNA (PMID 36331819)
- [perfluorooctane sulfonic acid co-treated with Cellulose] results in decreased expression of HES6 mRNA (PMID 36331819)
- [perfluorooctane sulfonic acid co-treated with Cellulose] results in increased expression of HEXA mRNA (PMID 36331819)
- [perfluorooctane sulfonic acid co-treated with Inulin] results in increased expression of HEXA mRNA (PMID 36331819)
- [perfluorooctane sulfonic acid co-treated with Pectins] results in increased expression of HEXA mRNA (PMID 36331819)
- [perfluorooctane sulfonic acid co-treated with Cellulose] results in increased expression of HEXB mRNA (PMID 36331819)
- [perfluorooctane sulfonic acid co-treated with Inulin] results in increased expression of HEXD mRNA (PMID 36331819)
- [perfluorooctane sulfonic acid co-treated with Cellulose] results in decreased expression of HEXIM1 mRNA (PMID 36331819)
- [perfluorooctane sulfonic acid co-treated with Cellulose] results in decreased expression of HGD mRNA (PMID 36331819)
- [perfluorooctane sulfonic acid co-treated with Inulin] results in decreased expression of HGD mRNA (PMID 36331819)
- [perfluorooctane sulfonic acid co-treated with Cellulose] results in decreased expression of HGFAC mRNA (PMID 36331819)
- [perfluorooctane sulfonic acid co-treated with Pectins] results in decreased expression of HGFAC mRNA (PMID 36331819)
- [perfluorooctane sulfonic acid co-treated with Cellulose] results in increased expression of HGH1 mRNA (PMID 36331819)
- [perfluorooctane sulfonic acid co-treated with Pectins] results in decreased expression of HHEX mRNA (PMID 36331819)
- [perfluorooctane sulfonic acid co-treated with Cellulose] results in decreased expression of HHIP mRNA (PMID 36331819)
- [perfluorooctane sulfonic acid co-treated with Pectins] results in decreased expression of HHIP mRNA (PMID 36331819)
- [perfluorooctane sulfonic acid co-treated with Cellulose] results in increased expression of HIBADH mRNA (PMID 36331819)
- [perfluorooctane sulfonic acid co-treated with Inulin] results in increased expression of HIBADH mRNA (PMID 36331819)
- [perfluorooctane sulfonic acid co-treated with Pectins] results in increased expression of HIBADH mRNA (PMID 36331819)
- [perfluorooctane sulfonic acid co-treated with Cellulose] results in increased expression of HIBCH mRNA (PMID 36331819)
- [perfluorooctane sulfonic acid co-treated with Inulin] results in increased expression of HIBCH mRNA (PMID 36331819)
- [perfluorooctane sulfonic acid co-treated with Pectins] results in increased expression of HIBCH mRNA (PMID 36331819)
- [perfluorooctane sulfonic acid co-treated with Inulin] results in decreased expression of HIF1A mRNA (PMID 36331819)
- [perfluorooctane sulfonic acid co-treated with Cellulose] results in decreased expression of HIF1AN mRNA (PMID 36331819)
- [perfluorooctane sulfonic acid co-treated with Inulin] results in decreased expression of HIF1AN mRNA (PMID 36331819)
- [perfluorooctane sulfonic acid co-treated with Pectins] results in decreased expression of HIF1AN mRNA (PMID 36331819)
- [perfluorooctane sulfonic acid co-treated with Inulin] results in decreased expression of HILPDA mRNA (PMID 36331819)
- [perfluorooctane sulfonic acid co-treated with Cellulose] results in increased expression of HINT1 mRNA (PMID 36331819)
- [perfluorooctane sulfonic acid co-treated with Pectins] results in increased expression of HINT1 mRNA (PMID 36331819)
- [perfluorooctane sulfonic acid co-treated with Cellulose] results in increased expression of HINT2 mRNA (PMID 36331819)
- [perfluorooctane sulfonic acid co-treated with Inulin] results in increased expression of HINT2 mRNA (PMID 36331819)
- [perfluorooctane sulfonic acid co-treated with Pectins] results in increased expression of HINT2 mRNA (PMID 36331819)
- [perfluorooctane sulfonic acid co-treated with Inulin] results in increased expression of HINT3 mRNA (PMID 36331819)
- [perfluorooctane sulfonic acid co-treated with Pectins] results in increased expression of HINT3 mRNA (PMID 36331819)
- [perfluorooctane sulfonic acid co-treated with Cellulose] results in decreased expression of HIP1R mRNA (PMID 36331819)
- [perfluorooctane sulfonic acid co-treated with Cellulose] results in increased expression of HIST1H4A mRNA (PMID 36331819)
- [perfluorooctane sulfonic acid co-treated with Cellulose] results in decreased expression of HIVEP2 mRNA (PMID 36331819)
- [perfluorooctane sulfonic acid co-treated with Inulin] results in decreased expression of HIVEP2 mRNA (PMID 36331819)
- [perfluorooctane sulfonic acid co-treated with Inulin] results in decreased expression of HIVEP3 mRNA (PMID 36331819)
- [perfluorooctane sulfonic acid co-treated with Cellulose] results in increased expression of HJV mRNA (PMID 36331819)
- [perfluorooctane sulfonic acid co-treated with Pectins] results in increased expression of HJV mRNA (PMID 36331819)
- [perfluorooctane sulfonic acid co-treated with Inulin] results in decreased expression of HKDC1 mRNA (PMID 36331819)
- [perfluorooctane sulfonic acid co-treated with Pectins] results in increased expression of HLCS mRNA (PMID 36331819)
- [perfluorooctane sulfonic acid co-treated with Cellulose] results in decreased expression of HLF mRNA (PMID 36331819)
- [perfluorooctane sulfonic acid co-treated with Pectins] results in decreased expression of HLF mRNA (PMID 36331819)
- [perfluorooctane sulfonic acid co-treated with Cellulose] results in increased expression of HMCES mRNA (PMID 36331819)
- [perfluorooctane sulfonic acid co-treated with Inulin] results in decreased expression of HMCN2 mRNA (PMID 36331819)
- [perfluorooctane sulfonic acid co-treated with Cellulose] results in increased expression of HMGB2 mRNA (PMID 36331819)
- [perfluorooctane sulfonic acid co-treated with Pectins] results in increased expression of HMGB2 mRNA (PMID 36331819)
- [perfluorooctane sulfonic acid co-treated with Cellulose] results in increased expression of HMGCL mRNA (PMID 36331819)
- [perfluorooctane sulfonic acid co-treated with Inulin] results in increased expression of HMGCL mRNA (PMID 36331819)
- [perfluorooctanoic acid co-treated with perfluorooctane sulfonic acid co-treated with ammonium 2,3,3,3-tetrafluoro-2-(heptafluoropropoxy)-propanoate co-treated with perfluorobutanesulfonic acid] results in increased expression of HMGCR mRNA (PMID 39141488)
- PPARA protein promotes the reaction [perfluorooctane sulfonic acid results in increased expression of HMGCS2 mRNA] (PMID 20936131)
- [perfluorooctane sulfonic acid co-treated with Cellulose] results in increased expression of HMGN1 mRNA (PMID 36331819)
- [perfluorooctane sulfonic acid co-treated with Inulin] results in increased expression of HMGN1 mRNA (PMID 36331819)
- [perfluorooctane sulfonic acid co-treated with Pectins] results in increased expression of HMGN1 mRNA (PMID 36331819)
- [perfluorooctane sulfonic acid co-treated with Cellulose] results in increased expression of HMGN2 mRNA (PMID 36331819)
- [perfluorooctane sulfonic acid co-treated with Cellulose] results in decreased expression of HMGN5 mRNA (PMID 36331819)
- [perfluorooctane sulfonic acid co-treated with Cellulose] results in decreased expression of HMGXB3 mRNA (PMID 36331819)
- [perfluorooctane sulfonic acid co-treated with Inulin] results in decreased expression of HMGXB3 mRNA (PMID 36331819)
- [perfluorooctane sulfonic acid co-treated with Cellulose] results in decreased expression of HMGXB4 mRNA (PMID 36331819)
- [perfluorooctane sulfonic acid co-treated with Cellulose] results in increased expression of HMMR mRNA (PMID 36331819)
- Calcitriol inhibits the reaction [perfluorooctane sulfonic acid results in increased expression of HMOX1 protein] (PMID 36321694)
- [perfluorooctane sulfonic acid co-treated with Cellulose] results in increased expression of HMOX1 mRNA (PMID 36331819)
- [perfluorooctane sulfonic acid co-treated with Cellulose] results in increased expression of HNF1AOS1 mRNA (PMID 36331819)
- [perfluorooctane sulfonic acid co-treated with Inulin] results in increased expression of HNF1AOS1 mRNA (PMID 36331819)
- [perfluorooctane sulfonic acid co-treated with Pectins] results in increased expression of HNF1AOS1 mRNA (PMID 36331819)
- [perfluorooctane sulfonic acid co-treated with Inulin] results in decreased expression of HNF1B mRNA (PMID 36331819)
- [perfluorooctane sulfonic acid co-treated with Cellulose] results in decreased expression of HNF4A mRNA (PMID 36331819)
- [perfluorooctane sulfonic acid co-treated with Inulin] results in decreased expression of HNF4A mRNA (PMID 36331819)
- [perfluorooctane sulfonic acid co-treated with Pectins] results in decreased expression of HNF4A mRNA (PMID 36331819)
- [perfluorooctane sulfonic acid co-treated with Inulin] results in increased expression of HNF4AOS mRNA (PMID 36331819)
- [perfluorooctane sulfonic acid co-treated with Inulin] results in increased expression of HNMT mRNA (PMID 36331819)
- [perfluorooctane sulfonic acid co-treated with Pectins] results in increased expression of HNMT mRNA (PMID 36331819)
- [perfluorooctane sulfonic acid co-treated with Inulin] results in decreased expression of HNRNPA1 mRNA (PMID 36331819)
- [perfluorooctane sulfonic acid co-treated with Cellulose] results in decreased expression of HNRNPA2B1 mRNA (PMID 36331819)
- [perfluorooctane sulfonic acid co-treated with Inulin] results in decreased expression of HNRNPA2B1 mRNA (PMID 36331819)
- [perfluorooctane sulfonic acid co-treated with Pectins] results in decreased expression of HNRNPA2B1 mRNA (PMID 36331819)
- [perfluorooctane sulfonic acid co-treated with Inulin] results in decreased expression of HNRNPA3 mRNA (PMID 36331819)
- [perfluorooctane sulfonic acid co-treated with Pectins] results in decreased expression of HNRNPA3 mRNA (PMID 36331819)
- [perfluorooctane sulfonic acid co-treated with Cellulose] results in decreased expression of HNRNPDL mRNA (PMID 36331819)
- [perfluorooctane sulfonic acid co-treated with Inulin] results in decreased expression of HNRNPDL mRNA (PMID 36331819)
- [perfluorooctane sulfonic acid co-treated with Cellulose] results in decreased expression of HNRNPH1 mRNA (PMID 36331819)
- [perfluorooctane sulfonic acid co-treated with Cellulose] results in decreased expression of HNRNPH2 mRNA (PMID 36331819)
- [perfluorooctane sulfonic acid co-treated with Inulin] results in decreased expression of HNRNPH2 mRNA (PMID 36331819)
- [perfluorooctane sulfonic acid co-treated with Cellulose] results in decreased expression of HNRNPM mRNA (PMID 36331819)
- [perfluorooctane sulfonic acid co-treated with Inulin] results in decreased expression of HNRNPM mRNA (PMID 36331819)
- [perfluorooctane sulfonic acid co-treated with Pectins] results in decreased expression of HNRNPM mRNA (PMID 36331819)
- [perfluorooctane sulfonic acid co-treated with Cellulose] results in decreased expression of HNRNPR mRNA (PMID 36331819)
- [perfluorooctane sulfonic acid co-treated with Cellulose] results in decreased expression of HNRNPUL2 mRNA (PMID 36331819)
- [perfluorooctane sulfonic acid co-treated with Pectins] results in decreased expression of HNRNPUL2 mRNA (PMID 36331819)
- [perfluorooctane sulfonic acid co-treated with Cellulose] results in decreased expression of HOMER2 mRNA (PMID 36331819)
- [perfluorooctane sulfonic acid co-treated with Pectins] results in decreased expression of HOMER3 mRNA (PMID 36331819)
- [perfluorooctane sulfonic acid co-treated with Cellulose] results in decreased expression of HOMEZ mRNA (PMID 36331819)
- [perfluorooctane sulfonic acid co-treated with Cellulose] results in decreased expression of HOOK1 mRNA (PMID 36331819)
- [perfluorooctane sulfonic acid co-treated with Cellulose] results in increased expression of HOOK2 mRNA (PMID 36331819)
- [perfluorooctane sulfonic acid co-treated with Inulin] results in increased expression of HOOK2 mRNA (PMID 36331819)
- [perfluorooctane sulfonic acid co-treated with Cellulose] results in decreased expression of HOOK3 mRNA (PMID 36331819)
- [perfluorooctane sulfonic acid co-treated with Pectins] results in decreased expression of HOOK3 mRNA (PMID 36331819)
- [perfluorooctane sulfonic acid co-treated with Cellulose] results in decreased expression of HOPX mRNA (PMID 36331819)
- [perfluorooctane sulfonic acid co-treated with Pectins] results in decreased expression of HOPX mRNA (PMID 36331819)
- [perfluorooctane sulfonic acid co-treated with Inulin] results in decreased expression of HOXB4 mRNA (PMID 36331819)
- [perfluorooctane sulfonic acid co-treated with Pectins] results in increased expression of HP mRNA (PMID 36331819)
- [perfluorooctane sulfonic acid co-treated with Inulin] results in increased expression of HPCAL1 mRNA (PMID 36331819)
- [perfluorooctane sulfonic acid co-treated with Cellulose] results in decreased expression of HPD mRNA (PMID 36331819)
- [perfluorooctane sulfonic acid co-treated with Inulin] results in decreased expression of HPF1 mRNA (PMID 36331819)
- [perfluorooctane sulfonic acid co-treated with Inulin] results in increased expression of HPGD mRNA (PMID 36331819)
- [perfluorooctane sulfonic acid co-treated with Pectins] results in increased expression of HPGD mRNA (PMID 36331819)
- [perfluorooctane sulfonic acid co-treated with Cellulose] results in decreased expression of HPN mRNA (PMID 36331819)
- [perfluorooctane sulfonic acid co-treated with Cellulose] results in increased expression of HPRT1 mRNA (PMID 36331819)
- [perfluorooctane sulfonic acid co-treated with Inulin] results in increased expression of HPRT1 mRNA (PMID 36331819)
- [perfluorooctane sulfonic acid co-treated with Pectins] results in increased expression of HPRT1 mRNA (PMID 36331819)
- [perfluorooctane sulfonic acid co-treated with Inulin] results in decreased expression of HPX mRNA (PMID 36331819)
- [perfluorooctane sulfonic acid co-treated with Cellulose] results in increased expression of HRG mRNA (PMID 36331819)
- [perfluorooctane sulfonic acid co-treated with Cellulose] results in increased expression of HRK mRNA (PMID 36331819)
- [perfluorooctane sulfonic acid co-treated with Inulin] results in increased expression of HRK mRNA (PMID 36331819)
- [perfluorooctane sulfonic acid co-treated with Pectins] results in increased expression of HRK mRNA (PMID 36331819)
- [perfluorooctane sulfonic acid co-treated with Cellulose] results in decreased expression of HS3ST3B1 mRNA (PMID 36331819)
- [perfluorooctane sulfonic acid co-treated with Inulin] results in decreased expression of HS3ST3B1 mRNA (PMID 36331819)
- [perfluorooctane sulfonic acid co-treated with Pectins] results in decreased expression of HS3ST3B1 mRNA (PMID 36331819)
- [perfluorooctane sulfonic acid co-treated with Cellulose] results in decreased expression of HS3ST6 mRNA (PMID 36331819)
- [perfluorooctane sulfonic acid co-treated with Cellulose] results in decreased expression of HS6ST1 mRNA (PMID 36331819)
- [perfluorooctane sulfonic acid co-treated with Inulin] results in decreased expression of HS6ST1 mRNA (PMID 36331819)
- [perfluorooctane sulfonic acid co-treated with Pectins] results in decreased expression of HS6ST1 mRNA (PMID 36331819)
- [perfluorooctane sulfonic acid co-treated with Cellulose] results in decreased expression of HSBP1L1 mRNA (PMID 36331819)
- [perfluorooctane sulfonic acid co-treated with Cellulose] results in increased expression of HSCB mRNA (PMID 36331819)
- [perfluorooctane sulfonic acid co-treated with Pectins] results in increased expression of HSCB mRNA (PMID 36331819)
- [perfluorooctane sulfonic acid co-treated with Cellulose] results in decreased expression of HSD11B1 mRNA (PMID 36331819)
- [perfluorooctane sulfonic acid co-treated with Inulin] results in decreased expression of HSD11B1 mRNA (PMID 36331819)
- [perfluorooctane sulfonic acid co-treated with Pectins] results in decreased expression of HSD11B1 mRNA (PMID 36331819)
- [perfluorooctanoic acid co-treated with perfluorooctane sulfonic acid co-treated with ammonium 2,3,3,3-tetrafluoro-2-(heptafluoropropoxy)-propanoate co-treated with perfluorobutanesulfonic acid] results in increased expression of HSD17B1 mRNA (PMID 39141488)
- [perfluorooctane sulfonic acid co-treated with Cellulose] results in increased expression of HSD17B11 mRNA (PMID 36331819)
- [perfluorooctane sulfonic acid co-treated with Inulin] results in increased expression of HSD17B11 mRNA (PMID 36331819)
- [perfluorooctane sulfonic acid co-treated with Pectins] results in increased expression of HSD17B11 mRNA (PMID 36331819)
- [perfluorooctane sulfonic acid co-treated with Inulin] results in increased expression of HSD17B12 mRNA (PMID 36331819)
- [perfluorooctane sulfonic acid co-treated with Cellulose] results in increased expression of HSD17B13 mRNA (PMID 36331819)
- [perfluorooctane sulfonic acid co-treated with Cellulose] results in increased expression of HSD17B4 mRNA (PMID 36331819)
- [perfluorooctane sulfonic acid co-treated with Inulin] results in increased expression of HSD17B4 mRNA (PMID 36331819)
- [perfluorooctane sulfonic acid co-treated with Cellulose] results in increased expression of HSD17B6 mRNA (PMID 36331819)
- [perfluorooctane sulfonic acid co-treated with Pectins] results in increased expression of HSD17B6 mRNA (PMID 36331819)
- [perfluorooctane sulfonic acid co-treated with Cellulose] results in decreased expression of HSD17B7 mRNA (PMID 36331819)
- [perfluorooctane sulfonic acid co-treated with Inulin] results in decreased expression of HSD17B7 mRNA (PMID 36331819)
- [perfluorooctane sulfonic acid co-treated with Pectins] results in decreased expression of HSD17B7 mRNA (PMID 36331819)
- [perfluorooctane sulfonic acid co-treated with perfluorooctanoic acid co-treated with perfluorohexanesulfonic acid co-treated with perfluorodecanoic acid co-treated with perfluoro-n-heptanoic acid co-treated with perfluoroundecanoic acid co-treated with perfluoro-n-nonanoic acid] results in decreased expression of HSD3B1 mRNA (PMID 39933620)
- [perfluorooctane sulfonic acid co-treated with perfluorooctanoic acid co-treated with perfluorohexanesulfonic acid co-treated with perfluorodecanoic acid co-treated with perfluoro-n-heptanoic acid co-treated with perfluoroundecanoic acid co-treated with perfluoro-n-nonanoic acid] results in decreased expression of HSD3B1 protein (PMID 39933620)
- [perfluorooctanoic acid co-treated with perfluorooctane sulfonic acid co-treated with ammonium 2,3,3,3-tetrafluoro-2-(heptafluoropropoxy)-propanoate co-treated with perfluorobutanesulfonic acid] results in increased expression of HSD3B1 mRNA (PMID 39141488)
- [perfluorooctane sulfonic acid co-treated with Inulin] results in increased expression of HSD3B2 mRNA (PMID 36331819)
- [perfluorooctane sulfonic acid co-treated with Cellulose] results in increased expression of HSD3B3 mRNA (PMID 36331819)
- [perfluorooctane sulfonic acid co-treated with Inulin] results in increased expression of HSD3B3 mRNA (PMID 36331819)
- [perfluorooctane sulfonic acid co-treated with Cellulose] results in decreased expression of HSD3B5 mRNA (PMID 36331819)
- [perfluorooctane sulfonic acid co-treated with Inulin] results in decreased expression of HSD3B5 mRNA (PMID 36331819)
- [perfluorooctane sulfonic acid co-treated with Pectins] results in decreased expression of HSD3B5 mRNA (PMID 36331819)
- [perfluorooctane sulfonic acid co-treated with Cellulose] results in decreased expression of HSDL2 mRNA (PMID 36331819)
- PPARA protein affects the reaction [perfluorooctane sulfonic acid results in increased expression of HSDL2 mRNA] (PMID 28558994)
- [perfluorooctane sulfonic acid co-treated with Cellulose] results in decreased expression of HSF2 mRNA (PMID 36331819)
- [perfluorooctane sulfonic acid co-treated with Pectins] results in decreased expression of HSF2 mRNA (PMID 36331819)
- [perfluorooctane sulfonic acid co-treated with Cellulose] results in increased expression of HSF4 mRNA (PMID 36331819)
- [perfluorooctane sulfonic acid co-treated with Pectins] results in increased expression of HSF4 mRNA (PMID 36331819)
- [perfluorooctane sulfonic acid co-treated with Inulin] results in decreased expression of HSH2D mRNA (PMID 36331819)
- [perfluorooctane sulfonic acid co-treated with Cellulose] results in increased expression of HSP90AA1 mRNA (PMID 36331819)
- [perfluorooctane sulfonic acid co-treated with Cellulose] results in increased expression of HSP90AB1 mRNA (PMID 36331819)
- [perfluorooctane sulfonic acid co-treated with Cellulose] results in decreased expression of HSP90B1 mRNA (PMID 36331819)
- [perfluorooctane sulfonic acid co-treated with Inulin] results in decreased expression of HSP90B1 mRNA (PMID 36331819)
- [perfluorooctane sulfonic acid co-treated with Pectins] results in decreased expression of HSP90B1 mRNA (PMID 36331819)
- [perfluorooctane sulfonic acid co-treated with Cellulose] results in increased expression of HSPA4L mRNA (PMID 36331819)
- [perfluorooctane sulfonic acid co-treated with Pectins] results in increased expression of HSPA4L mRNA (PMID 36331819)
- [perfluorooctane sulfonic acid co-treated with Cellulose] results in decreased expression of HSPA5 mRNA (PMID 36331819)
- [perfluorooctane sulfonic acid co-treated with Inulin] results in decreased expression of HSPA5 mRNA (PMID 36331819)
- [perfluorooctane sulfonic acid co-treated with Pectins] results in decreased expression of HSPA5 mRNA (PMID 36331819)
- [perfluorooctane sulfonic acid co-treated with Cellulose] results in increased expression of HSPA9 mRNA (PMID 36331819)
- perfluorooctane sulfonic acid inhibits the reaction [ITPR1 protein binds to HSPA9 protein binds to VDAC1 protein] (PMID 28288859)
- [perfluorooctane sulfonic acid co-treated with Cellulose] results in increased expression of HSPB1 mRNA (PMID 36331819)
- [perfluorooctane sulfonic acid co-treated with Inulin] results in increased expression of HSPB1 mRNA (PMID 36331819)
- [perfluorooctane sulfonic acid co-treated with Pectins] results in increased expression of HSPB1 mRNA (PMID 36331819)
- [perfluorooctane sulfonic acid co-treated with Inulin] results in increased expression of HSPB6 mRNA (PMID 36331819)
- [perfluorooctane sulfonic acid co-treated with Cellulose] results in increased expression of HSPBAP1 mRNA (PMID 36331819)
- [perfluorooctane sulfonic acid co-treated with Cellulose] results in increased expression of HSPD1 mRNA (PMID 36331819)
- [perfluorooctane sulfonic acid co-treated with Inulin] results in increased expression of HSPD1 mRNA (PMID 36331819)
- [perfluorooctane sulfonic acid co-treated with Pectins] results in increased expression of HSPD1 mRNA (PMID 36331819)
- [perfluorooctane sulfonic acid co-treated with Cellulose] results in increased expression of HSPD1-PS3 mRNA (PMID 36331819)
- [perfluorooctane sulfonic acid co-treated with Cellulose] results in increased expression of HSPE1 mRNA (PMID 36331819)
- [perfluorooctane sulfonic acid co-treated with Inulin] results in increased expression of HSPE1 mRNA (PMID 36331819)
- [perfluorooctane sulfonic acid co-treated with Pectins] results in increased expression of HSPE1 mRNA (PMID 36331819)
- [perfluorooctane sulfonic acid co-treated with Inulin] results in decreased expression of HSPG2 mRNA (PMID 36331819)
- [perfluorooctane sulfonic acid co-treated with Pectins] results in decreased expression of HSPG2 mRNA (PMID 36331819)
- [perfluorooctane sulfonic acid co-treated with Cellulose] results in decreased expression of HSPH1 mRNA (PMID 36331819)
- [perfluorooctane sulfonic acid co-treated with Inulin] results in decreased expression of HSPH1 mRNA (PMID 36331819)
- [perfluorooctane sulfonic acid co-treated with Pectins] results in decreased expression of HSPH1 mRNA (PMID 36331819)
- [perfluorooctane sulfonic acid co-treated with Cellulose] results in increased expression of HTATIP2 mRNA (PMID 36331819)
- [perfluorooctane sulfonic acid co-treated with Inulin] results in increased expression of HTATIP2 mRNA (PMID 36331819)
- [perfluorooctane sulfonic acid co-treated with Pectins] results in increased expression of HTATIP2 mRNA (PMID 36331819)
- [perfluorooctane sulfonic acid co-treated with Cellulose] results in increased expression of HTRA3 mRNA (PMID 36331819)
- [perfluorooctane sulfonic acid co-treated with Inulin] results in decreased expression of HTRA3 mRNA (PMID 36331819)
- [perfluorooctane sulfonic acid co-treated with Cellulose] results in decreased expression of HTRA4 mRNA (PMID 36331819)
- [perfluorooctane sulfonic acid co-treated with Pectins] results in decreased expression of HTRA4 mRNA (PMID 36331819)
- [perfluorooctane sulfonic acid co-treated with Inulin] results in increased expression of HTT mRNA (PMID 36331819)
- [perfluorooctane sulfonic acid co-treated with Cellulose] results in decreased expression of HYAL1 mRNA (PMID 36331819)
- [perfluorooctane sulfonic acid co-treated with Pectins] results in decreased expression of HYAL1 mRNA (PMID 36331819)
- [perfluorooctane sulfonic acid co-treated with Cellulose] results in decreased expression of HYAL2 mRNA (PMID 36331819)
- [perfluorooctane sulfonic acid co-treated with Inulin] results in decreased expression of HYAL2 mRNA (PMID 36331819)
- [perfluorooctane sulfonic acid co-treated with Pectins] results in decreased expression of HYAL3 mRNA (PMID 36331819)
- [perfluorooctane sulfonic acid co-treated with Inulin] results in increased expression of HYI mRNA (PMID 36331819)
- [perfluorooctane sulfonic acid co-treated with Pectins] results in increased expression of HYI mRNA (PMID 36331819)
- [perfluorooctane sulfonic acid co-treated with Cellulose] results in decreased expression of HYKK mRNA (PMID 36331819)
- [perfluorooctane sulfonic acid co-treated with Inulin] results in decreased expression of HYKK mRNA (PMID 36331819)
- [perfluorooctane sulfonic acid co-treated with Pectins] results in decreased expression of HYKK mRNA (PMID 36331819)
- [perfluorooctane sulfonic acid co-treated with Cellulose] results in decreased expression of HYOU1 mRNA (PMID 36331819)
- [perfluorooctane sulfonic acid co-treated with Inulin] results in decreased expression of HYOU1 mRNA (PMID 36331819)
- [perfluorooctane sulfonic acid co-treated with Pectins] results in decreased expression of HYOU1 mRNA (PMID 36331819)
- [perfluorooctane sulfonic acid co-treated with Cellulose] results in decreased expression of IAH1 mRNA (PMID 36331819)
- [perfluorooctane sulfonic acid co-treated with Inulin] results in increased expression of IARS2 mRNA (PMID 36331819)
- [perfluorooctane sulfonic acid co-treated with 3,4,5,3',4'-pentachlorobiphenyl] results in increased expression of ICAM1 mRNA (PMID 33096110)
- [perfluorooctane sulfonic acid co-treated with Cellulose] results in increased expression of ICAM1 mRNA (PMID 36331819)
- [perfluorooctane sulfonic acid co-treated with Inulin] results in decreased expression of ICE1 mRNA (PMID 36331819)
- [perfluorooctane sulfonic acid co-treated with Cellulose] results in decreased expression of ICE2 mRNA (PMID 36331819)
- [perfluorooctane sulfonic acid co-treated with Cellulose] results in decreased expression of ID1 mRNA (PMID 36331819)
- [perfluorooctane sulfonic acid co-treated with Inulin] results in decreased expression of ID1 mRNA (PMID 36331819)
- [perfluorooctane sulfonic acid co-treated with Cellulose] results in decreased expression of ID2 mRNA (PMID 36331819)
- [perfluorooctane sulfonic acid co-treated with Inulin] results in decreased expression of ID2 mRNA (PMID 36331819)
- [perfluorooctane sulfonic acid co-treated with Pectins] results in decreased expression of ID2 mRNA (PMID 36331819)
- [perfluorooctane sulfonic acid co-treated with Cellulose] results in decreased expression of ID3 mRNA (PMID 36331819)
- [perfluorooctane sulfonic acid co-treated with Cellulose] results in increased expression of ID4 mRNA (PMID 36331819)
- [perfluorooctane sulfonic acid co-treated with Inulin] results in decreased expression of ID4 mRNA (PMID 36331819)
- [perfluorooctane sulfonic acid co-treated with Cellulose] results in increased expression of IDE mRNA (PMID 36331819)
- [perfluorooctane sulfonic acid co-treated with Cellulose] results in increased expression of IDH1 mRNA (PMID 36331819)
- [perfluorooctane sulfonic acid co-treated with Inulin] results in increased expression of IDH1 mRNA (PMID 36331819)
- [perfluorooctane sulfonic acid co-treated with Cellulose] results in increased expression of IDH2 mRNA (PMID 36331819)
- [perfluorooctane sulfonic acid co-treated with Inulin] results in increased expression of IDH2 mRNA (PMID 36331819)
- [perfluorooctane sulfonic acid co-treated with Pectins] results in increased expression of IDH2 mRNA (PMID 36331819)
- [perfluorooctane sulfonic acid co-treated with Cellulose] results in decreased expression of IDH3A mRNA (PMID 36331819)
- [perfluorooctane sulfonic acid co-treated with Inulin] results in decreased expression of IDH3A mRNA (PMID 36331819)
- [perfluorooctane sulfonic acid co-treated with Pectins] results in decreased expression of IDH3A mRNA (PMID 36331819)
- [perfluorooctane sulfonic acid co-treated with Cellulose] results in increased expression of IDH3B mRNA (PMID 36331819)
- [perfluorooctane sulfonic acid co-treated with Cellulose] results in increased expression of IDH3G mRNA (PMID 36331819)
